MNXR154969: Assumed Passive Diffusion into Extracellular Space

Reaction: picolinate (MNXM12691) [side 1] = picolinate (MNXM12691) [side 2]
Mass and charge balanced. Transport between compartments.

The same reaction in each source database:
- BiGG C10164te (Assumed Passive Diffusion into Extracellular Space): Picolinic acid; pyridine-2-carboxylic acid [extracellular] = Picolinic acid; pyridine-2-carboxylic acid [cytosol]
- BiGG EX_C10164_e (Exchange of Picolinic Acid): Picolinic acid; pyridine-2-carboxylic acid [model boundary] = Picolinic acid; pyridine-2-carboxylic acid [extracellular]
- VMH C10164te: Picolinic acid [cytosol] => Picolinic acid [extracellular]
